MNXR192029: Riboflavin synthase

Reaction: 2 6,7-Dimethyl-8-(1-D-ribityl)lumazine = 5-amino-6-(D-ribitylamino)uracil + H(+) + riboflavin
Mass and charge balanced.
Compounds:
- 6,7-Dimethyl-8-(1-D-ribityl)lumazine (MNXM1364401; biggM:dmlz), C13H18N4O6, charge 0, SMILES CC1=C(C)N(CC(O)C(O)C(O)CO)C2=NC(=O)NC(=O)C2=N1
- 5-amino-6-(D-ribitylamino)uracil (MNXM1371813; chebi:15934), C9H16N4O6, charge 0, SMILES NC1=C(NC[C@H](O)[C@H](O)[C@H](O)CO)NC(=O)NC1=O
- H(+) (MNXM1; mnx:PROTON), H, charge 1, SMILES [H+]
- riboflavin (MNXM270; chebi:57986), C17H19N4O6, charge -1, SMILES CC1=C(C)C=C2C(=C1)N=C1C(=O)[N-]C(=O)N=C1N2C[C@H](O)[C@H](O)[C@H](O)CO
EC numbers: 2.5.1.9 (riboflavin synthase)

The same reaction in each source database:
- BiGG RBFS_h (Riboflavin synthase): 4-(1-D-Ribitylamino)-5-aminouracil + Riboflavin C17H20N4O6 = 2 6,7-Dimethyl-8-(1-D-ribityl)lumazine
- BiGG RBFSb (Riboflavin synthase): 4-(1-D-Ribitylamino)-5-aminouracil + Riboflavin C17H20N4O6 = 2 6,7-Dimethyl-8-(1-D-ribityl)lumazine
- BiGG RBFSb_1 (Riboflavin synthase): 4-(1-D-Ribitylamino)-5-aminouracil + H+ + Riboflavin C17H20N4O6 = 2 6,7-Dimethyl-8-(1-D-ribityl)lumazine
- BiGG RIBFS (Riboflavin synthase): 4-(1-D-Ribitylamino)-5-aminouracil + Riboflavin C17H20N4O6 = 2 6,7-Dimethyl-8-(1-D-ribityl)lumazine + H+
